11beta-hydroxyandrost-4-ene-3,17-dione (Homo sapiens): relations recorded in HumanCyc
The pairs below are inferred automatically from reactions and complexes. Any citations are for those, not for the pair itself.

11beta-hydroxyandrost-4-ene-3,17-dione is produced from 11beta-hydroxytestosterone; adrenosterone.
11beta-hydroxyandrost-4-ene-3,17-dione is used to produce adrenosterone.